Ligand: Ro 25-1553
Type: peptide

Targets:
- PAC1 receptor [ADCYAP1R1] (agonist; pEC50 6.0; human; PMID 11931347)
- PAC1 receptor [ADCYAP1R1] (agonist; pIC50 6.0; human; PMID 11931347)
- PAC1 receptor [Adcyap1r1] (agonist; pIC50 5.0; rat; PMID 9145428)
- VPAC1 receptor [VIPR1] (agonist, partial agonist; pIC50 6.0; human; PMID 11931347)
- VPAC1 receptor [VIPR1] (agonist, partial agonist; pEC50 6.0; human; PMID 11931347)
- VPAC1 receptor [VIPR1] (agonist, partial agonist; pEC50 6.0; human; PMID 10570056)
- VPAC1 receptor [VIPR1] (agonist, partial agonist; pIC50 6.1; human; PMID 10570056)
- VPAC1 receptor [VIPR1] (agonist, partial agonist; pIC50 7.0; human; PMID 9145428)
- VPAC2 receptor [VIPR2] (agonist, selective; pEC50 8.7; human; PMID 11931347)
- VPAC2 receptor [VIPR2] (agonist, selective; pIC50 7.8-9.5; human; PMID 11931347, 10570056, 9145428)
- VPAC2 receptor [VIPR2] (agonist, selective; pEC50 8.3; human; PMID 10570056)